# hsa-miR-181d-3p
Organism: Homo sapiens
Identifier: MIMAT0026608

Regulation collected from pathway and interaction resources:
EGR1 (Early growth response protein 1) induces transcription of hsa-miR-181d-3p [TransmiR; PMID 25535255]
MYCN (N-myc proto-oncogene protein) induces transcription of hsa-miR-181d-3p [TransmiR; PMID 27167114]
RUNX1 (Runt-related transcription factor 1) represses transcription of hsa-miR-181d-3p [TransmiR; PMID 19826043]
THRA (Thyroid hormone receptor alpha) regulates transcription of hsa-miR-181d-3p [TransmiR; PMID 24103759]